# nuclear receptor subfamily 0 group B member 1
KEGG ortholog K08562
Symbol: NR0B1, DAX1

Pathways
* map04900 (map04900)
* Cortisol synthesis and secretion (map04927)

Diseases
* 46,XY gonadal dysgenesis (H00607)
* Addison disease (H01598)
* Adrenal hypoplasia, congenital (H01772)

Functional classification
* KEGG Orthology (KO) > Brite Hierarchies > Protein families: genetic information processing > Transcription factors
* KEGG Orthology (KO) > Brite Hierarchies > Protein families: signaling and cellular processes > Nuclear receptors
* Transcription factors > Eukaryotic type > Zinc finger > Cys4 Knirps/DAX1-like
* Nuclear receptors > 0. Knirps / DAX like > 0B. DAX like receptor

Genes in model organisms
* Homo sapiens (human): NR0B1
* Mus musculus (house mouse): Nr0b1
* Rattus norvegicus (rat): Nr0b1
* Danio rerio (zebrafish): nr0b1

References
* Guo W et al. Ahch, the mouse homologue of DAX1: cloning, characterization and synteny with GyK, the glycerol kinase locus. Gene 178:31-4 (1996) PMID:8921887
